Pathway: glycerol degradation via glycerol kinase pathway
Organism: Borrelia garinii subsp. bavariensis (strain ATCC BAA-2496 / DSM 23469 / PBi) (Borreliella bavariensis)

Class: Polyol metabolism

Sub-pathway: sn-glycerol 3-phosphate from glycerol
Step 1 of 1: Glycerol kinase, gene glpK (BG0244), UniProt Q662C3, EC 2.7.1.30
  glycerol + ATP = sn-glycerol 3-phosphate + ADP + H(+) [RHEA:21644]
  Regulation: Inhibited by fructose 1,6-bisphosphate (FBP).
  Function: Key enzyme in the regulation of glycerol uptake and metabolism. Catalyzes the phosphorylation of glycerol to yield sn-glycerol 3-phosphate.
  Evidence for the pathway: by sequence model
